Transcription factor: Pias1 (protein inhibitor of activated STAT 1)
Species: Mus musculus
Database: TRRUST v2
Content: regulatory links found by sentence-based text mining and checked by hand

Targets, direction not stated (1):
- Nkx2-2 (NK2 homeobox 2): PMID 20711444
